Curated chemical-gene interactions, Comparative Toxicogenomics Database
Organism: Sus scrofa

Effects on cell and tissue processes:
- [deoxynivalenol affects regulation of metabolic process] which results in decreased abundance of the compound, in Serum (PMID 35307453)

Compound: validamycins (MeSH C003749)
